Daxdilimab (USAN)
KEGG drug D11778

Properties
* Formula: C6378H9860N1708O2028S46
* Exact mass: 144298.8073
* Mol weight: 144387.7498
* Type: Peptide Monoclonal antibody
* Sequence: (Heavy chain) QVQLQQSGAE VKKPGASVKV SCKASGYTFT SYGISWVRQA PGQGLEWMGW ISAYNGNTNY AQKLQGRVTM TTDTSTSTAY MELRSLRSDD TAVYYCARNG LWGWDSDAFD IWGRGTLVTV SSASTKGPSV FPLAPSSKST SGGTAALGCL VKDYFPEPVT VSWNSGALTS GVHTFPAVLQ SSGLYSLSSV VTVPSSSLGT QTYICNVNHK PSNTKVDKRV EPKSCDKTHT CPPCPAPELL GGPSVFLFPP KPKDTLMISR TPEVTCVVVD VSHEDPEVKF NWYVDGVEVH NAKTKPREEQ YNSTYRVVSV LTVLHQDWLN GKEYKCKVSN KALPAPIEKT ISKAKGQPRE PQVYTLPPSR EEMTKNQVSL TCLVKGFYPS DIAVEWESNG QPENNYKTTP PVLDSDGSFF LYSKLTVDKS RWQQGNVFSC SVMHEALHNH YTQKSLSLSP GK (Light chain) QSALTQPASV SGSPGQSITI SCTGTSSDVG GYNYVSWYQQ HPGKAPKLMI YDVSNRPSGV SNRFSGSKSG NTASLTISGL QAEDEADYYC SSYTSSSTVV FGGGTKVTVL GQPKAAPSVT LFPPSSEELQ ANKATLVCLI SDFYPGAVTV AWKADSSPVK AGVETTTPSK QSNNKYAASS YLSLTPEQWK SHRSYSCQVT HEGSTVEKTV APTECS (Disulfide bridge: H22-H96, H149-H205, H225-L215, H231-H'231, H234-H'234, H266-H326, H372-H430, H'22-H'96, H'149-H'205, H'225-L'215, H'266-H'326, H'372-H'430, L22-L90, L138-L197, L'22-L'90, L'138-L'197)

Efficacy
* Immunosuppressant, Anti-Leukocyte immunoglobulin-like receptor antibody

Targets
* LILRA4

Pathways of the targets
* Osteoclast differentiation (hsa04380)
* B cell receptor signaling pathway (hsa04662)

Classification
* Target-based classification of drugs > Cell surface molecules and ligands > Other cell surface molecules > CD molecules > LILRA4

Comment
* Treatment of autoimmune disorders

Cross-references
* PubChem: 405226644
